Organism: Homo sapiens
Source: TRRUST v2
Content: regulatory links found by sentence-based text mining and checked by hand

Activated targets (1):
- VEGFC (vascular endothelial growth factor C): PMID 22466647

Repressed targets (1):
- CDH1 (cadherin 1): PMID 22286765

Transcription factor: SIX1 (SIX homeobox 1)
